Biosynthesis of itaconic acid
Consolidated bioprocessing of cellulose to itaconic acid by a co-culture of Trichoderma reesei and Ustilago maydis. Ivan Schlembach, et al. Biotechnol Biofuels. 2020;13:207. PMC7737373, F1

Biosynthesis of itaconic acid. Glucose is taken up from the medium and converted into pyruvate via glycolysis. Pentose sugars are converted to pyruvate via pentose phosphate pathway (PPP). Box shows the reaction stoichiometry and resulting respiratory quotients (RQ) using different pathways: Pathway a: To reach the maximum theoretical yield of 1 mol/mol glucose, itaconic synthesis must involve anaplerotic CO2 fixation: for each mol of glucose, 1 mol of the produced pyruvate is transported to the mitochondrion and 1 mol of pyruvate is converted to malate in the cytosol (1a). In the mitochondrion, pyruvate is converted to acetyl-CoA (1b) and further to citrate by citrate synthase (2) using oxaloacetate. Citrate is then converted into cis-aconitate by aconitase (3). Via a mitochondrial tricarboxylate-malate shuttle (4), cis-aconitate is exported to the cytosol in exchange for malate, which replenishes the oxaloacetate used for citrate synthesis. In the cytosol cis-aconitate is then directly decarboxylated to itaconic acid by cis-aconitate decarboxylase (5) in the case of A. terreus or first isomerized into transaconitate before being decarboxylated in the case of U. maydis. Finally, itaconic acid is exported outside the cell (6). The respiratory quotient for this pathway would be 0.67. Pathway b: If itaconic acid is produced without anaplerotic CO2 fixation, the pathway has to be exclusively fed from acetyl-CoA (1a). In this case, the spent C4 acids such as oxaloacetate also have to be replenished by reactions relying on acetyl-CoA. Hence, 1/3 of the carbon is lost into CO2 at pyruvate decarboxylase step, which is why a minimum of 1.5 mol of glucose will then be needed for producing 1 mol of itaconic acid, resulting in a maximum yield of 0.67 mol/mol glucose. The respiratory quotient for this pathway would be 0.89. Pathway c: The RQ for respiration biomass formation can be considered to be 1. Depending on the share of substrate used for respiration or biomass formation, the itaconic acid yield can be anywhere between 0 and 1 mol/mol glucose while the corresponding respiratory quotient would be between 1 and 0.67, respectively. However, when CaCO3 is used in the medium, the itaconic acid will react to calcium itaconate once exported outside the cell, which releases an additional mol of CO2 (7). This leads to an apparent RQ between 1 and 1.33 for pathways a–c, depending on the itaconic acid production yield. The apparent quotient when using CaCO3 is shown in blue letters.

Possible Homo sapiens genes, matched automatically to the figure's text: TCF23
